Organism: Pseudomonas aeruginosa PAO1
Location: Cytoplasmic
Specific function: ATP binding

## Gene Ontology
Function: ATP binding

Protein: probable helicase (PA1405)